Relations of Homo sapiens POLR1E in Comparative Toxicogenomics Database, through Pathway Commons
Pathway Commons computed the links between genes from records about chemicals. Many just mean that two genes share a chemical or a treatment in the cited papers.

POLR1E has its state changed by OGA.
POLR1E is affected by Lactic Acid [PMID 30851411]; Resveratrol [PMID 23557933]; Rosiglitazone [PMID 25572481]; aflatoxin B1 [PMID 22100608]; all-trans-retinoic acid [PMID 33167477]; aristolochic acid A [PMID 33212167]; bisphenol A [PMID 29275510]; cyclosporin A [PMID 25562108]; doxorubicin [PMID 29803840]; enzyme inhibitor [PMID 23301498]; formaldehyde [PMID 23649840]; temozolomide [PMID 31758290]; valproic acid [PMID 29154799].